Possible Homo sapiens genes, matched automatically to the figure's text: STAT1, LYN, MYD88, BLNK, SYK, PLCG2, BTK, PTEN, IRAK4, IRAK1, TRAF6, MTOR, FOXP1, EZH2, KMT2D, SFRP4, SETD2, CHD2

Caption: Mutations and main epigenetic regulators in B cell malignancies. The most common epigenetic regulators and their mutations are listed in colored boxes representing the most frequent mature B cell malignancies: (blue = DLBCL; orange = FL; red = CLL). Arrows indicate the functional consequences of mutations or deregulated non-coding RNAs on signaling pathways. Colored stars define the disease context in which each alteration occurs. Numbers identify the genes and the epigenetic regulators involved. Their impact on different cell pathways is reported by colored stars which define the disease; numbers identify the genes and the epigenetic regulators involved. CREBBP loss of function mutations result in overactivation of NOTCH and BCR pathways in DLBCL and FL. KMT2D mutations significantly impact on JAK-STAT and BCR signaling in FL. RAS-ERK and MYC pathways are activated in DLBCL. Increased mi-21 and mi-125 levels activate mTOR and NF-kB pathways in DLBCL, thus promoting proliferation. Mi-150 promotes FOXP1 expression, mediating B cell transformation in DLBCL, FL and CLL. ARID1A mutations result in increased tumor progression in FL and CLL. Hypermethylation of SFRP1 induces its own downregulation as well as the hyperactivation of WNT signaling in CLL. Increased mi-155 levels enhance BCR pathway, mi-101 downregulation leads to EZH2 overexpression and deletion of mi-15/16 increases BCL-2 expression promoting survival in CLL cells. Created in BioRender.com. Gaidano G. (2025) https://BioRender.com/nufxqjt (accessed on 19 August 2025). DLBCL, diffuse large B cell lymphoma; FL, follicular lymphoma; CLL, chronic lymphocytic leukemia
Paper: Unraveling the Epigenetic Landscape of Mature B Cell Neoplasia: Mechanisms, Biomarkers, and Therapeutic Opportunities. Nawar Maher, et al. Int J Mol Sci. 2025 Sep;26(17). PMC12427994, F2
Pathway figure: Mutations and main epigenetic regulators in B cell malignancies
